A glycan

Properties:
  Mass: 365.3 (Ser/Thr)
  Composition: (GlcNAc)1 (Man)1 (Ser/Thr)1

Pathways:
  Mannose type O-glycan biosynthesis (map00515)
  Metabolic pathways (map01100)

Name of this glycan: (GlcNAc)1 (Man)1 (Ser/Thr)1
KEGG glycan G13026

Cross-references:
  GlyTouCan: G85856KC
  JCGGDB: JCGG-STR023199
